Curated chemical-gene interactions, Comparative Toxicogenomics Database
Organism: Xenopus laevis

Effects on cell and tissue processes:
- the compound affects G protein-coupled serotonin receptor activity, in Oocytes (PMID 20307506)

Compound: alisol A (MeSH C000050)
